microcin C precursor peptide (MccA) (cpd47710) in ModelSEED biochemistry

formula C29H50N12O12S, charge 0, mass 790.847; SMILES CSCC[C@H](NC=O)C(=O)N[C@@H](CCCNC(N)=[NH2+])C(=O)N[C@H](C(=O)NCC(=O)N[C@@H](CC(N)=O)C(=O)N[C@@H](C)C(=O)N[C@@H](CC(N)=O)C(=O)[O-])[C@@H](C)O; InChIKey QWRZOVPAAPGQRM-JXQJAWPYSA-N

Synonyms: fMRTGNAN

MetaCyc CPD-25924

Formed in:
- 2 PPi + AMP + H+ + microcin C intermediate 4 => H2O + 2 ATP + microcin C precursor peptide (MccA) (rxn58643)
- PPi + microcin C intermediate 1 => ATP + H+ + microcin C precursor peptide (MccA) (rxn60446)